Organism: Bacillus subtilis 168
Source: SubtiWiki functional category

Genes and their functions:
- opuAA (BSU_02980): compatible solute transport
   product: glycine betaine and arsenobetaine ABC transporter (ATP-binding protein)
   EC: 3.6.3.32
   reaction: uptake of glycine betaine and arsenobetaine [PMID 29159878]; uptake of dimethylglycine [PMID 24561588]; ATP + H2O + quaternary ammonium => ADP + H+ + phosphate + quaternary ammonium (according to UniProt)
   localization: associated to the membrane (via opuAB) [PMID 10092453]
- opuAB (BSU_02990): compatible solute transport
   product: glycine betaine and arsenobetaine ABC transporter (permease)
   reaction: uptake of glycine betaine and arsenobetaine [PMID 29159878]; uptake of dimethylglycine [PMID 24561588]
   localization: cell membrane [PMID 10092453, 18763711]
- opuAC (BSU_03000): compatible solute transport
   product: glycine betaine and arsenobetaine ABC transporter (binding protein)
   reaction: binding for subsequent uptake of glycine betaine and arsenobetaine [PMID 29159878, 24561588]; binding for subsequent uptake of dimethylglycine [PMID 24561588]
   localization: associated to the membrane (via opuAB) [PMID 10092453]
- opuBA (BSU_33730): compatible solute transport
   product: choline and arsenocholine ABC transporter (ATP-binding protein)
   reaction: uptake of choline and arsenocholine [PMID 29159878]
   localization: associated to the membrane (via opuBB-opuBD) [PMID 10092453]
- opuBB (BSU_33720): compatible solute transport
   product: choline and arsenocholine ABC transporter (membrane protein)
   reaction: uptake of choline and arsenocholine [PMID 29159878]
   localization: cell membrane [PMID 10092453]
- opuBC (BSU_33710): compatible solute transport
   product: choline and arsenocholine ABC transporter (binding protein)
   reaction: uptake of choline and arsenocholine [PMID 29159878]
   localization: associated to the membrane (via opuBB-opuBD) [PMID 10092453]; lipoprotein [PMID 10216873]
- opuCA (BSU_33830): compatible solute transport
   product: glycine betaine/carnitine/choline/arsenobetaine/arsenocholine ABC transporter (ATP-binding protein)
   reaction: uptake of glycine betaine, arsenocholine and arsenobetaine [PMID 29159878]
   effectors: binds c-di-AMP, which likely inhibits uptake activity [PMID 31061098]
   localization: associated to the membrane (via opuCB-opuCD) [PMID 10092453, 18763711]
- opuCB (BSU_33820): compatible solute transport
   product: glycine betaine/carnitine/choline/arsenobetaine/arsenocholine ABC transporter
   reaction: uptake of glycine betaine, arsenocholine and arsenobetaine [PMID 29159878]
   localization: cell membrane [PMID 10092453]
- opuCC (BSU_33810): compatible solute transport
   product: glycine betaine/carnitine/choline/arsenobetaine/arsenocholine ABC transporter (binding protein)
   reaction: uptake of glycine betaine, arsenocholine and arsenobetaine [PMID 29159878]
   localization: associated to the membrane (via opuCB-opuCD) [PMID 10092453]; lipoprotein [PMID 10216873]
- opuCD (BSU_33800): compatible solute transport
   product: glycine betaine/carnitine/choline/arsenobetaine/arsenocholine ABC transporter
   reaction: uptake of glycine betaine, arsenocholine and arsenobetaine [PMID 29159878]
   localization: cell membrane [PMID 10092453]

The category is: Uptake of compatible solutes for osmoprotection

Parent categories: Cellular processes > Transporters > ABC transporters > Importers
